MNXR198855: 3-Methoxy-4-hydroxyphenylglycolaldehyde:NADP+ oxidoreductase

Reaction: vanillylmandelic acid (MNXM1371258) + H(+) (MNXM1) + NADPH (MNXM738702) = NADP(+) (MNXM5) + 3-methoxy-4-hydroxyphenylglycolaldehyde (MNXM730543) + H2O (WATER)
Mass and charge balanced.
EC numbers: 1.2.1.5 (aldehyde dehydrogenase [NAD(P)(+)])

The same reaction in each source database:
- BiGG 3MOX4HOXPGALDOX_NADP (3-Methoxy-4-hydroxyphenylglycolaldehyde:NADP+ oxidoreductase): 2 H+ + Nicotinamide adenine dinucleotide phosphate - reduced + 3-Methoxy-4-hydroxymandelate = H2O H2O + Nicotinamide adenine dinucleotide phosphate + 3-Methoxy-4-hydroxyphenylglycolaldehyde
- BiGG r0757 (3-Methoxy-4-hydroxyphenylglycolaldehyde:NADP+ oxidoreductase Tyrosine metabolism): 2 H+ + Nicotinamide adenine dinucleotide phosphate - reduced + 3-Methoxy-4-hydroxymandelate = H2O H2O + Nicotinamide adenine dinucleotide phosphate + 3-Methoxy-4-hydroxyphenylglycolaldehyde
- KEGG R04892 (3-methoxy-4-hydroxyphenylglycolaldehyde:NADP+ oxidoreductase): 3-Methoxy-4-hydroxyphenylglycolaldehyde + NADP+ + H2O <=> 3-Methoxy-4-hydroxymandelate + NADPH + H+
